Organism: Homo sapiens

Complexes listed under this subunit:
1. nNos-Capon-Dexras1 complex: C1orf226, [this subunit], NOS1, RASD1 [Compleat; PMID 11086993]

Subunit: NOS1AP